MNXR185422: Amylomaltase (maltotetraose)

Reaction: alpha-maltopentaose (MNXM1104039) + D-glucose (MNXM1364061) = alpha-maltotetraose (MNXM1104617) + D-maltose (MNXM1106000)
Mass and charge balanced.
Compounds:
- alpha-maltopentaose (MNXM1104039; chebi:61952), C30H52O26, charge 0, SMILES OC[C@H]1O[C@H](O[C@H]2[C@H](O)[C@@H](O)[C@@H](O[C@H]3[C@H](O)[C@@H](O)[C@@H](O[C@H]4[C@H](O)[C@@H](O)[C@@H](O[C@H]5[C@H](O)[C@@H](O)[C@@H](O)O[C@@H]5CO)O[C@@H]4CO)O[C@@H]3CO)O[C@@H]2CO)[C@H](O)[C@@H](O)[C@@H]1O
- D-glucose (MNXM1364061; chebi:4167), C6H12O6, charge 0, SMILES OC[C@H]1OC(O)[C@H](O)[C@@H](O)[C@@H]1O
- alpha-maltotetraose (MNXM1104617; chebi:61988), C24H42O21, charge 0, SMILES OC[C@H]1O[C@H](O[C@H]2[C@H](O)[C@@H](O)[C@@H](O[C@H]3[C@H](O)[C@@H](O)[C@@H](O[C@H]4[C@H](O)[C@@H](O)[C@@H](O)O[C@@H]4CO)O[C@@H]3CO)O[C@@H]2CO)[C@H](O)[C@@H](O)[C@@H]1O
- D-maltose (MNXM1106000; chebi:17306), C12H22O11, charge 0, SMILES OC[C@H]1O[C@H](O[C@H]2[C@H](O)[C@@H](O)C(O)O[C@@H]2CO)[C@H](O)[C@@H](O)[C@@H]1O
EC numbers: 2.4.1.25 (4-alpha-glucanotransferase); 2.4.1.8 (maltose phosphorylase); 3.2.1.20 (alpha-glucosidase); 4.2.1.131 (carotenoid 1,2-hydratase)

The same reaction in each source database:
- BiGG AMALT2 (Amylomaltase (maltotetraose)): D-Glucose + Maltopentaose = Maltose C12H22O11 + Maltotetraose
- MetaCyc RXN-14260: maltopentaose + D-glucopyranose <=> maltotetraose + maltose
- ModelSEED rxn08127 (Amylomaltase (maltotetraose); AMALT2; Amylomaltase (maltotriose); Maltodextrin glucosidase (maltotriose); Maltose:orthophosphate 1-beta-D-glucosyltransferase; Maltose:phosphate 1-beta-D-glucosyltransferase; lycopene hydro-lyase (1-hydroxy-1,2-dihydrolycopene-forming); maltose:phosphate 1-beta-D-glucosyltransferase; maltosephosphorylase): Maltose + Maltotetraose = D-Glucose + Maltopentaose
- ModelSEED rxn43891: D-Glucose + Maltopentaose = beta-Maltose + Maltotetraose
